exosome complex component RRP4
KEGG ortholog K03679
Symbol: RRP4, EXOSC2

[Pathways]
RNA degradation (map03018)

[Diseases]
Short stature, hearing loss, retinitis pigmentosa, and distinctive facies (H02764)

[Functional classification]
KEGG Orthology (KO) > Brite Hierarchies > Protein families: genetic information processing > Messenger RNA biogenesis
Messenger RNA biogenesis > Eukaryotic type > mRNA degradation factors > 3'-5' decay > Core exosome factors
Messenger RNA biogenesis > Prokaryotic type > Archeal mRNA degradation factors > Exosome components > Core exosome

[Genes in model organisms]
Homo sapiens (human): EXOSC2
Mus musculus (house mouse): Exosc2
Drosophila melanogaster (fruit fly): Rrp4
Caenorhabditis elegans (nematode): exos-2
Saccharomyces cerevisiae (budding yeast): RRP4
Arabidopsis thaliana (thale cress): RRP4
Rattus norvegicus (rat): Exosc2
Danio rerio (zebrafish): exosc2
Schizosaccharomyces pombe (fission yeast): rrp4
Oryza sativa japonica (Japanese rice): 4336421

[Cross-references]
COG: COG1097

[References]
Wang HW et al. Architecture of the yeast Rrp44 exosome complex suggests routes of RNA recruitment for 3' end processing. Proc Natl Acad Sci U S A 104:16844-9 (2007) doi:10.1073/pnas.0705526104
van Dijk EL et al. Human cell growth requires a functional cytoplasmic exosome, which is involved in various mRNA decay pathways. RNA 13:1027-35 (2007) doi:10.1261/rna.575107
